A human gene variant entry

## Variations
* mutations; OmimVar: 602690

## Networks
* Citrate cycle and pyruvate metabolism (nt06031)
* Thermogenesis (nt06529)

## Diseases
* Mitochondrial complex II deficiency (H02005)

The variant described above: SDHD deficiency
KEGG variant 6392v1, Homo sapiens
Type: Loss of function
Gene: SDHD  succinate dehydrogenase [ubiquinone] cytochrome b small subunit, mitochondrial isoform a precursor

## References
* Jackson CB et al. Mutations in SDHD lead to autosomal recessive encephalomyopathy and isolated mitochondrial complex II deficiency. J Med Genet 51:170-5 (2014) PMID:24367056
